Pathway: pyridoxine 5'-phosphate biosynthesis
Organism: Pseudomonas fluorescens (strain ATCC BAA-477 / NRRL B-23932 / Pf-5)

Class: Cofactor biosynthesis

Sub-pathway: pyridoxine 5'-phosphate from D-erythrose 4-phosphate
Step 2 of 5: Erythronate-4-phosphate dehydrogenase, gene pdxB (PFL_1933), UniProt Q4KFD1, EC 1.1.1.290
  4-phospho-D-erythronate + NAD(+) = (R)-3-hydroxy-2-oxo-4-phosphooxybutanoate + NADH + H(+) [RHEA:18829]
  Location: Cytoplasm
  Function: Catalyzes the oxidation of erythronate-4-phosphate to 3-hydroxy-2-oxo-4-phosphonooxybutanoate.
  Evidence for the pathway: by sequence model
Step 5 of 5: Pyridoxine 5'-phosphate synthase, gene pdxJ (PFL_1074), UniProt Q4KHS8, EC 2.6.99.2
  3-amino-2-oxopropyl phosphate + 1-deoxy-D-xylulose 5-phosphate = pyridoxine 5'-phosphate + phosphate + 2 H2O + H(+) [RHEA:15265]
  Location: Cytoplasm
  Function: Catalyzes the complicated ring closure reaction between the two acyclic compounds 1-deoxy-D-xylulose-5-phosphate (DXP) and 3-amino-2-oxopropyl phosphate (1-amino-acetone-3-phosphate or AAP) to form pyridoxine 5'-phosphate (PNP) and inorganic phosphate.
  Evidence for the pathway: by sequence model
